Drug: Cobomarsen sodium (USAN)
KEGG drug D11164

## Properties
* Formula: C148H164N52O77P13S13. Na13
* Exact mass: 5018.2144
* Mol weight: 5021.59
* Type: Antisense oligonucleotide

## Efficacy
* Antineoplastic, microRNA inhibitor

## Targets
* MIR155

## Pathways of the targets
* MicroRNAs in cancer (hsa05206)

## Classification
* Target-based classification of drugs > Nucleic acids > RNAs > MicroRNAs > MIR155

## Comment
* Treatment of hematologic malignancies

## Cross-references
* CAS: 1848257-85-1
* PubChem: 376219088
